Carbohydrates PyruvateMetabolism in Plasmodium falciparum
Subsystem of Plata2010_P_falciparum_iTH366 (BioModels MODEL1007060000), a genome-scale metabolic model of Plasmodium falciparum. It holds 22 reactions and 25 genes.

1. pyruvate_kinase (PYK_ap), EC 2.7.1.40
   ADP_C10H12N5O10P2 + H_H + Phosphoenolpyruvate_C3H2O6P → ATP_C10H12N5O13P3 + Pyruvate_C3H3O3  (apicoplast)
   Genes: PF10_0363

2. PDH_ap, EC 1.2.4.1, 2.3.1.12, 1.8.1.4
   CoA + NAD+ + Pyruvate_C3H3O3 → Acetyl CoA + CO2_CO2 + Nicotinamide adenine dinucleotide reduced  (apicoplast)
   Genes: ((PF11_0256) or (PF14_0441)) and (PF10_0407) and (PFC0170c) and ((PF08_0066) or (PFL1550w))

3. aspartate_transaminase (ASPTA), EC 2.6.1.1
   2 Oxoglutarate + L Aspartate ⇌ L Glutamate + Oxaloacetate_C4H2O5  (cytosol)
   Genes: PFB0200c

4. Phosphoenolpyruvate carboxykinase (ATP) (PPCK), EC 4.1.1.49
   ATP_C10H12N5O13P3 + Oxaloacetate_C4H2O5 → ADP_C10H12N5O10P2 + CO2_CO2 + Phosphoenolpyruvate_C3H2O6P  (cytosol)
   Genes: PF13_0234

5. pyruvate_kinase (PYK), EC 2.7.1.40
   ADP_C10H12N5O10P2 + H_H + Phosphoenolpyruvate_C3H2O6P → ATP_C10H12N5O13P3 + Pyruvate_C3H3O3  (cytosol)

6. Acetate-CoA ligase (ADP-forming) (ACCOAL), EC 6.2.1.13
   ATP_C10H12N5O13P3 + CoA + Acetate_C2H3O2 → ADP_C10H12N5O10P2 + Phosphate_HO4P + Acetyl CoA  (cytosol)
   Genes: PF14_0357

7. acetyl-CoA_C-acetyltransferase (ACACT1r), EC 2.3.1.9
   2 Acetyl CoA ⇌ Acetoacetyl CoA + CoA  (cytosol)
   Genes: PF14_0484

8. Acetate-CoA_ligase (ACS), EC 6.2.1.1
   Acetate_C2H3O2 + ATP_C10H12N5O13P3 + CoA → Acetyl CoA + AMP_C10H12N5O7P + Diphosphate_HO7P2  (cytosol)
   Genes: PFF1350c

9. Acetate-CoA ligase (ADP-forming) (ACCOAL2), EC 6.2.1.13
   ATP_C10H12N5O13P3 + CoA + Propionate n C30 → ADP_C10H12N5O10P2 + Phosphate_HO4P + Propanoyl CoA  (cytosol)
   Genes: PF14_0357

10. Phosphoenolpyruvate_carboxylase (PPC), EC 4.1.1.31
   CO2_CO2 + H2O_H2O + Phosphoenolpyruvate_C3H2O6P → H_H + Oxaloacetate_C4H2O5 + Phosphate_HO4P  (cytosol)
   Genes: PF14_0246

11. aldehyde_reductase (ALCD19_D), EC 1.1.1.21
   D Glyceraldehyde + H_H + Nicotinamide adenine dinucleotide phosphate reduced ⇌ Glycerol_C3H8O3 + NADP+  (cytosol)
   Genes: MAL13P1_324

12. aldehyde_reductase (SBTR), EC 1.1.1.21
   D Glucose + H_H + Nicotinamide adenine dinucleotide phosphate reduced → NADP+ + D Sorbitol  (cytosol)
   Genes: MAL13P1_324

13. aldehyde_reductase (LALDO2x), EC 1.1.1.21
   H_H + Methylglyoxal_C3H4O2 + Nicotinamide adenine dinucleotide reduced → D Lactaldehyde + NAD+  (cytosol)
   Genes: MAL13P1_324

14. malate_dehydrogenase (MDHc), EC 1.1.1.37
   L Malate + NAD+ ⇌ H_H + Nicotinamide adenine dinucleotide reduced + Oxaloacetate_C4H2O5  (cytosol)
   Genes: PFF0895w

15. carbonate_dehydratase (HCO3E), EC 4.2.1.1
   CO2_CO2 + H2O_H2O ⇌ H_H + Bicarbonate_CHO3  (cytosol)
   Genes: PF11_0410

16. aspartate_transaminase (ASPTA_mt), EC 2.6.1.1
   2 Oxoglutarate + L Aspartate ⇌ L Glutamate + Oxaloacetate_C4H2O5  (mitochondria)
   Genes: PFB0200c

17. fumarate_hydratase (FUM_mt), EC 4.2.1.2
   Fumarate_C4H2O4 + H2O_H2O ⇌ L Malate  (mitochondria)
   Genes: PFI1340w

18. malate dehydrogenase (acceptor) (MDH2_mt), EC 1.1.99.16
   L Malate + Ubiquinone 8 → Oxaloacetate_C4H2O5 + Ubiquinol 8  (mitochondria)
   Genes: PFF0815w

19. succinate_dehydrogenase (FRD_mt), EC 1.3.99.1
   Fumarate_C4H2O4 + FADH2 → Succinate_C4H4O4 + FAD  (mitochondria)
   Genes: (PF10_0334) or (PFL0630w)

20. Succinate-CoA ligase (ADP-forming) (SUCOAS_mt), EC 6.2.1.5
   ATP_C10H12N5O13P3 + CoA + Succinate_C4H4O4 ⇌ ADP_C10H12N5O10P2 + Phosphate_HO4P + Succinyl CoA  (mitochondria)
   Genes: PF14_0295

21. hydroxyacylglutathione_hydrolase (GLYOX), EC 3.1.2.6
   H2O_H2O + R S Lactoylglutathione → Reduced glutathione + H_H + D Lactate  (cytosol)
   Genes: (PFD0311w) or (PFL0285w)

22. lactoylglutathione_lyase (LGTHL), EC 4.4.1.5
   Reduced glutathione + Methylglyoxal_C3H4O2 → R S Lactoylglutathione  (cytosol)
   Genes: (PF11_0145) or (PFF0230c)

Genes: MAL13P1_324, PF10_0363, PF14_0484, PF14_0357, PFF1350c, PFD0311w, PFL0285w, PF11_0145, PFF0230c, PFF0815w, PF14_0246, PF13_0234, PFB0200c, PFI1340w, PFF0895w, PF11_0256, PF14_0441, PF10_0407, PFC0170c, PF08_0066, PFL1550w, PF14_0295, PF10_0334, PFL0630w, PF11_0410